Causal activity model. Organism: Danio rerio.

1. activity of sulf2a [mutant phenotype: PMID 33420239]
   is causally upstream of or within, negative effect (-) ventral spinal cord interneuron differentiation [mutant phenotype: PMID 33420239]

2. activity of sulf2a [mutant phenotype: PMID 33420239]
   is causally upstream of or within, positive effect (+) oligodendrocyte development [mutant phenotype: PMID 33420239]

Gene products: sulf2a

Model: neuron/glial development enabled by sulf2a Drer